nucleotide-excision repair (GO:0006289) (transcription coupled)
Organism: Schizosaccharomyces pombe
Type: Gene Ontology causal activity model
Gene products: atl1, cdc17, cdc20, cdc27, cdc6, cdm1, ckn1, cul4, ddb1, elg1, pcn1, ptr8, rad13, rad15, rad16, rfc1, rfc2, rfc3, rfc4, rfc5, rhp14, rhp23, rhp26, rhp41, ssb1, ssb2, ssb3, ssl1, swi10, tfb1, tfb2, tfb4, tfb5, tfb6, wdr21

Activities:
1. protein complex scaffold activity, enabled by wdr21
   occurs in: nucleus [PMID 16823372]
   part of: transcription-coupled nucleotide-excision repair [GO_REF:0000111]
   is constitutively upstream of step 3 (ddb1 activity) [no data found: GO_REF:0000015]; step 2 (cul4 ubiquitin ligase complex scaffold activity) [no data found: GO_REF:0000015]
2. ubiquitin ligase complex scaffold activity, enabled by cul4 [biological aspect of ancestor: GO_REF:0000033]
   occurs in: nucleus [PMID 10759889, PMID 16823372, PMID 18345014]
   part of: transcription-coupled nucleotide-excision repair [PMID 18794354]
   is constitutively upstream of step 9 (ckn1 ubiquitin-like ligase-substrate adaptor activity) [biological aspect of ancestor: GO_REF:0000033]
3. activity of ddb1 [no data found: GO_REF:0000015]
   occurs in: nucleus [PMID 12181326]
   part of: transcription-coupled nucleotide-excision repair [PMID 18794354]
   is causally upstream of, positive effect (+) step 9 (ckn1 ubiquitin-like ligase-substrate adaptor activity) [no data found: GO_REF:0000015]
4. polyubiquitin modification-dependent protein binding, enabled by rhp23 [biological aspect of ancestor: GO_REF:0000033]
   occurs in: nucleus [PMID 11788722, PMID 16823372]
   part of: transcription-coupled nucleotide-excision repair [PMID 21670547]
   is constitutively upstream of step 5 (rhp41 DNA damage sensor activity) [biological aspect of ancestor: GO_REF:0000033]
5. DNA damage sensor activity, enabled by rhp41 [biological aspect of ancestor: GO_REF:0000033]
   occurs in: nucleus [GO_REF:0000002, GO_REF:0000033, PMID 16823372]
   part of: transcription-coupled nucleotide-excision repair [PMID 21670547]
   is constitutively upstream of step 11 (transcription factor TFIIH core complex 5'-3' DNA helicase activity) [biological aspect of ancestor: GO_REF:0000033]
6. damaged DNA binding, enabled by atl1 [biological aspect of ancestor, direct assay: GO_REF:0000033, PMID 16679453]
   occurs in: nucleus [PMID 16823372]
   part of: transcription-coupled nucleotide-excision repair [PMID 22658721]
   is causally upstream of, positive effect (+) step 7 (rhp26 ATP-dependent chromatin remodeler activity) [biological aspect of ancestor, direct assay: GO_REF:0000033, PMID 16679453]
7. ATP-dependent chromatin remodeler activity, enabled by rhp26 [biological aspect of ancestor: GO_REF:0000033]
   occurs in: nucleus [GO_REF:0000033, PMID 16823372]
   part of: transcription-coupled nucleotide-excision repair [GO_REF:0000033, PMID 10480889, PMID 18794354]
   is constitutively upstream of step 8 (rhp26 protein-macromolecule adaptor activity) [biological aspect of ancestor: GO_REF:0000033]
8. protein-macromolecule adaptor activity, enabled by rhp26
   occurs in: nucleus [GO_REF:0000033, PMID 16823372]
   part of: transcription-coupled nucleotide-excision repair [PMID 10480889, PMID 18794354]
   is constitutively upstream of step 9 (ckn1 ubiquitin-like ligase-substrate adaptor activity)
9. ubiquitin-like ligase-substrate adaptor activity, enabled by ckn1 [experimental: GO:1990756]
   occurs in: nucleus
   part of: transcription-coupled nucleotide-excision repair [GO_REF:0000002, GO_REF:0000033, PMID 18794354]
   directly positively regulates (+) step 10 (protein ubiquitin protein ligase activity) [experimental: GO:1990756]
10. ubiquitin protein ligase activity, enabled by protein
   occurs in: nucleus
   part of: transcription-coupled nucleotide-excision repair
   indirectly positively regulates (+) step 11 (transcription factor TFIIH core complex 5'-3' DNA helicase activity)
11. 5'-3' DNA helicase activity, enabled by transcription factor TFIIH core complex (made of ptr8, rad15, ssl1, tfb1, tfb2, tfb4, tfb5, tfb6) [curator inference: GO_REF:0000111]
   occurs in: nucleus [GO_REF:0000111]
   part of: nucleotide-excision repair [GO_REF:0000111]
   is causally upstream of, positive effect (+) step 13 (rhp14 damaged DNA binding) [curator inference: GO_REF:0000111]
   is constitutively upstream of step 12 (DNA replication factor A complex single-stranded DNA binding)
12. single-stranded DNA binding, enabled by DNA replication factor A complex (made of ssb1, ssb2, ssb3) [curator inference: GO_REF:0000111]
   part of: transcription-coupled nucleotide-excision repair [GO_REF:0000111]
   is constitutively upstream of step 16 (rad16 3' overhang single-stranded DNA endonuclease activity); step 14 (rad13 single-stranded DNA endonuclease activity)
13. damaged DNA binding, enabled by rhp14 [biological aspect of ancestor: GO_REF:0000033]
   occurs in: nucleus [GO_REF:0000024]
   part of: nucleotide-excision repair [GO_REF:0000002, GO_REF:0000117, PMID 11408483]
   is constitutively upstream of step 16 (rad16 3' overhang single-stranded DNA endonuclease activity) [biological aspect of ancestor: GO_REF:0000033]; step 14 (rad13 single-stranded DNA endonuclease activity) [biological aspect of ancestor: GO_REF:0000033]
14. single-stranded DNA endonuclease activity, enabled by rad13 [biological aspect of ancestor, sequence orthology: GO_REF:0000024, GO_REF:0000033]
   occurs in: nucleus [GO_REF:0000002, PMID 16823372]
   part of: nucleotide-excision repair involved in interstrand cross-link repair [PMID 22064477, PMID 24192486]
   is constitutively upstream of step 20 (delta DNA polymerase complex DNA-directed DNA polymerase activity) [biological aspect of ancestor, sequence orthology: GO_REF:0000024, GO_REF:0000033]; step 19 (cdc20 DNA-directed DNA polymerase activity) [biological aspect of ancestor, sequence orthology: GO_REF:0000024, GO_REF:0000033]
15. damaged DNA binding, enabled by swi10 [biological aspect of ancestor, evidence: GO_REF:0000002, GO_REF:0000033]
   occurs in: nucleus [GO_REF:0000002]
   part of: nucleotide-excision repair [GO_REF:0000033]
   is constitutively upstream of step 16 (rad16 3' overhang single-stranded DNA endonuclease activity) [biological aspect of ancestor, evidence: GO_REF:0000002, GO_REF:0000033]
16. 3' overhang single-stranded DNA endonuclease activity, enabled by rad16 [direct assay: PMID 25203555]
   occurs in: nucleus [PMID 16823372]
   part of: nucleotide-excision repair [PMID 8709952]
   is constitutively upstream of step 20 (delta DNA polymerase complex DNA-directed DNA polymerase activity) [direct assay: PMID 25203555]; step 19 (cdc20 DNA-directed DNA polymerase activity) [direct assay: PMID 25203555]
17. DNA clamp loader activity, enabled by DNA replication factor C complex (made of elg1, rfc1, rfc2, rfc3, rfc4, rfc5) [curator inference: GO_REF:0000111]
   occurs in: nucleus [GO_REF:0000111]
   part of: nucleotide-excision repair, DNA gap filling [GO_REF:0000111G]
   is constitutively upstream of step 18 (pcn1 DNA polymerase processivity factor activity) [curator inference: GO_REF:0000111]
18. DNA polymerase processivity factor activity, enabled by pcn1 [direct assay, evidence: GO_REF:0000002, PMID 8663159]
   occurs in: nucleus [GO_REF:0000024, PMID 16823372, PMID 8663159]
   part of: nucleotide-excision repair, DNA gap filling [GO_REF:0000111]
   is constitutively upstream of step 20 (delta DNA polymerase complex DNA-directed DNA polymerase activity) [direct assay, evidence: GO_REF:0000002, PMID 8663159]; step 19 (cdc20 DNA-directed DNA polymerase activity) [direct assay, evidence: GO_REF:0000002, PMID 8663159]
19. DNA-directed DNA polymerase activity, enabled by cdc20 [biological aspect of ancestor, direct assay, mutant phenotype: GO_REF:0000033, PMID 25664722, PMID 9605404]
   occurs in: nucleus [GO_REF:0000002]
   part of: nucleotide-excision repair, DNA gap filling [GO_REF:0000033]
   is constitutively upstream of step 21 (cdc17 DNA ligase (ATP) activity) [biological aspect of ancestor, direct assay, mutant phenotype: GO_REF:0000033, PMID 25664722, PMID 9605404]
20. DNA-directed DNA polymerase activity, enabled by delta DNA polymerase complex (made of cdc27, cdc6, cdm1) [curator inference: GO:0043625]
   occurs in: nucleus [GO_REF:0000111]
   part of: nucleotide-excision repair, DNA gap filling [GO_REF:0000111]
   is constitutively upstream of step 21 (cdc17 DNA ligase (ATP) activity)
21. DNA ligase (ATP) activity, enabled by cdc17 [genetic interaction: PMID 6347688]
   occurs in: nucleus [GO_REF:0000033, PMID 14752051, PMID 16823372]
   part of: nucleotide-excision repair [GO_REF:0000024]